# rpoD regulon (part 2 of 2)

Organism: Pseudomonas aeruginosa PAO1
Source: Abasy Atlas

- potA2 (PA3607), polyamine transporter PotA: weak evidence
- PA0909, hypothetical protein: weak evidence
- PA0630, hypothetical protein: weak evidence
- PA2127, hypothetical protein: weak evidence
- PA0632: weak evidence
- PA0633, hypothetical protein: weak evidence
- prpB (PA0796), 2-methylisocitrate lyase: weak evidence
- prpC (PA0795), methylcitrate synthase: weak evidence
- PA2463, hypothetical protein: weak evidence
- prpL (PA4175), endopeptidase IV: weak evidence
- PA4039, hypothetical protein: weak evidence
- PA4137, porin: weak evidence
- PA1940, hypothetical protein: weak evidence
- PA4135, transcriptional regulator: weak evidence
- lhpD (PA1252), L-malate dehydrogenase: weak evidence
- moeB (PA4663), molybdopterin biosynthesis protein MoeB: weak evidence
- PA3971, hypothetical protein: weak evidence
- PA0797, transcriptional regulator: weak evidence
- PA1225, NAD(P)H dehydrogenase: weak evidence
- PA0794, aconitate hydratase: weak evidence
- PA0389, hypothetical protein: weak evidence
- popB (PA1708), translocator protein PopB: weak evidence
- PA2447, transcriptional regulator: weak evidence
- PA1702, hypothetical protein: weak evidence
- popD (PA1709), translocator outer membrane protein PopD: weak evidence
- clpS (PA2621), hypothetical protein: weak evidence
- popN (PA1698), type III secretion outer membrane protein PopN: weak evidence
- PA5244, hypothetical protein: weak evidence
- PA3920, metal transporting P-type ATPase: weak evidence
- PA0657, ATPase: weak evidence
- clpA (PA2620), ATP-binding protease component ClpA: weak evidence
- PA2820, hypothetical protein: weak evidence
- leuD (PA3120), isopropylmalate isomerase small subunit: weak evidence
- PA4963, hypothetical protein: weak evidence
- leuC (PA3121), isopropylmalate isomerase large subunit: weak evidence
- bkdB (PA2249), branched-chain alpha-keto acid dehydrogenase subunit E2: weak evidence
- PA5195, heat shock protein: weak evidence
- PA0842, glycosyl transferase family protein: weak evidence
- PA0840, oxidoreductase: weak evidence
- PA4500, ABC transporter: weak evidence
- PA3880, hypothetical protein: weak evidence
- spuI (PA0296), glutamine synthetase: weak evidence
- spuF (PA0302), polyamine transporter PotG: weak evidence
- spuG (PA0303), polyamine transporter PotH: weak evidence
- spuE (PA0301), polyamine transporter: weak evidence
- spuB (PA0298), glutamine synthetase: weak evidence
- spuC (PA0299), aminotransferase: weak evidence
- mfd (PA3002), transcription-repair coupling factor: weak evidence
- spuA (PA0297), glutamine amidotransferase: weak evidence
- csrA (PA0905), carbon storage regulator: weak evidence
- PA1864, transcriptional regulator: weak evidence
- PA3052, hypothetical protein: weak evidence
- PA3057, hypothetical protein: weak evidence
- PA4498, metallopeptidase: weak evidence
- PA4368, hypothetical protein: weak evidence
- pchD (PA4228), pyochelin biosynthesis protein PchD: weak evidence
- pchC (PA4229), pyochelin biosynthetic protein PchC: weak evidence
- pchB (PA4230), isochorismate-pyruvate lyase: weak evidence
- pchA (PA4231), salicylate biosynthesis isochorismate synthase: weak evidence
- PA4714, hypothetical protein: weak evidence
- PA2940, acyl-CoA thiolase: weak evidence
- dtd (PA5079), D-tyrosyl-tRNA(Tyr) deacylase: weak evidence
- PA0250, hypothetical protein: weak evidence
- dnaA (PA0001), chromosome replication initiator DnaA: weak evidence
- PA2759, hypothetical protein: weak evidence
- fhpR (PA2665), anaerobic nitric oxide reductase transcriptional regulator: weak evidence
- PA0939, hypothetical protein: weak evidence
- PA0938, hypothetical protein: weak evidence
- PA0937, hypothetical protein: weak evidence
- PA0269, hypothetical protein: weak evidence
- PA0838, glutathione peroxidase: weak evidence
- PA0839, transcriptional regulator: weak evidence
- PA2491, oxidoreductase: weak evidence
- PA2496, hypothetical protein: weak evidence
- PA2497, transcriptional regulator: weak evidence
- PA3678, transcriptional regulator: weak evidence
- braZ (PA1971), branched-chain amino acid ABC transporter: weak evidence
- wbpI (PA3148), UDP-N-acetylglucosamine 2-epimerase: weak evidence
- PA4564, hypothetical protein: weak evidence
- braB (PA1590), branched-chain amino acid transporter: weak evidence
- lasB (PA3724), elastase LasB: weak evidence
- ccmH (PA1482), cytochrome C biogenesis protein CcmH: weak evidence
- PA0806, hypothetical protein: weak evidence
- ccmE (PA1479), cytochrome C biogenesis protein CcmE: weak evidence
- ccmD (PA1478), hypothetical protein: weak evidence
- ccmF (PA1480), cytochrome C biogenesis protein CcmF: weak evidence
- ccmC (PA1477), heme exporter protein CcmC: weak evidence
- PA1044, hypothetical protein: weak evidence
- wapR (PA5000), alpha-1,3-rhamnosyltransferase WapR: weak evidence
- PA3573, major facilitator superfamily transporter: weak evidence
- cycH (PA1483), cytochrome C biogenesis protein: weak evidence
- nhaP2 (PA5021), sodium/hydrogen antiporter: weak evidence
- fdhA (PA5421), glutathione-independent formaldehyde dehydrogenase: weak evidence
- cyoE1 (PA0113), protoheme IX farnesyltransferase: weak evidence
- PA3835, hypothetical protein: weak evidence
- PA0068, hypothetical protein: weak evidence
- cbiD (PA2908), cobalt-precorrin-6A synthase: weak evidence
- PA3677, resistance-nodulation-cell division (RND) efflux membrane fusion protein: weak evidence
- rluC (PA2975), ribosomal large subunit pseudouridine synthase C: weak evidence
- PA5289, hypothetical protein: weak evidence
- miaA (PA4945), tRNA delta(2)-isopentenylpyrophosphate transferase: weak evidence
- PA2601, transcriptional regulator: weak evidence
- PA4828, hypothetical protein: weak evidence
- PA5281, hydrolase: weak evidence
- tonB (PA5531), protein TonB1: weak evidence
- PA0468, hypothetical protein: weak evidence
- purC (PA1013), phosphoribosylaminoimidazole-succinocarboxamide synthase: weak evidence
- PA0664, hypothetical protein: weak evidence
- PA0663, hypothetical protein: weak evidence
- PA1995, hypothetical protein: weak evidence
- PA4037, ABC transporter ATP-binding protein: weak evidence
- antC (PA2514), anthranilate dioxygenase reductase: weak evidence
- antB (PA2513), anthranilate dioxygenase small subunit: weak evidence
- PA0526, hypothetical protein: weak evidence
- rhlE (PA0428), ATP-dependent RNA helicase: weak evidence
- PA0521, cytochrome C oxidase subunit: weak evidence
- PA0522, hypothetical protein: weak evidence
- PA0285, hypothetical protein: weak evidence
- PA1627, transcriptional regulator: weak evidence
- PA4667, hypothetical protein: weak evidence
- rhlI (PA3476), autoinducer synthesis protein RhlI: weak evidence
- rpmI (PA2742), 50S ribosomal protein L35: weak evidence
- rpmA (PA4567), 50S ribosomal protein L27: weak evidence
- PA3729, hypothetical protein: weak evidence
- PA0444, allantoate amidohydrolase: weak evidence
- PA0443, transporter: weak evidence
- lpxO1 (PA4512), lipopolysaccharide biosynthetic protein LpxO1: weak evidence
- lpxO2 (PA0936), lipopolysaccharide biosynthetic protein LpxO2: weak evidence
- PA0440, oxidoreductase: weak evidence
- PA2534, transcriptional regulator: weak evidence
- fur (PA4764), ferric uptake regulation protein: weak evidence
- hchA (PA1135), chaperone protein HchA: weak evidence
- PA5219, hypothetical protein: weak evidence
- PA0597, nucleotidyl transferase: weak evidence
- PA0596, hypothetical protein: weak evidence
- PA0598, hypothetical protein: weak evidence
- lepA (PA0767), GTP-binding protein LepA: weak evidence
- lepB (PA0768), signal peptidase I: weak evidence
- hupB (PA1804), DNA-binding protein HU: weak evidence
- PA2909, cobalt-precorrin-6x reductase: weak evidence
- PA2712, hypothetical protein: weak evidence
- PA1239, hypothetical protein: weak evidence
- selU (PA1643), tRNA 2-selenouridine synthase: weak evidence
- pepP (PA5224), aminopeptidase: weak evidence
- PA4203, transcriptional regulator: weak evidence
- PA4202, hypothetical protein: weak evidence
- PA5221, 2-octaprenyl-3-methyl-6-methoxy-1,4-benzoquinol hydroxylase: weak evidence
- fkl (PA5254), FkbP-type peptidyl-prolyl cis-trans isomerase: weak evidence
- PA4591, hypothetical protein: weak evidence
- glnE (PA5014), bifunctional glutamine-synthetase adenylyltransferase/deadenyltransferase: weak evidence
- sdhD (PA1582), succinate dehydrogenase subunit D: weak evidence
- PA4291, hypothetical protein: weak evidence
- ptsP (PA0337), phosphoenolpyruvate-protein phosphotransferase PtsP: weak evidence
- dht (PA0441), phenylhydantoinase: weak evidence
- acsA1 (PA0887), acetyl-CoA synthetase: weak evidence
- dsbG (PA2476), disulfide isomerase/thiol-disulfide oxidase: weak evidence
- PA5523, aminotransferase: weak evidence
- PA5522, glutamine synthetase: weak evidence
- PA5525, transcriptional regulator: weak evidence
- PA5524, short-chain dehydrogenase: weak evidence
- PA1139, hypothetical protein: weak evidence
- pssA (PA4693), phosphatidylserine synthase: weak evidence
- cynR (PA2054), DNA-binding transcriptional regulator CynR: weak evidence
- PA1122, pseudo: weak evidence
- PA3530, hypothetical protein: weak evidence
- PA1126, hypothetical protein: weak evidence
- nfuA (PA1847), hypothetical protein: weak evidence
- PA3535, serine protease: weak evidence
- PA5130, hypothetical protein: weak evidence
- PA3432, hypothetical protein: weak evidence
- PA3431, hypothetical protein: weak evidence
- PA3995, transcriptional regulator: weak evidence
- iscU (PA3813), scaffold protein: weak evidence
- PA1699, hypothetical protein: weak evidence
- iscS (PA3814), cysteine desulfurase: weak evidence
- iscR (PA3815), IscR protein: weak evidence
- fimX (PA4959), protein FimX: weak evidence
- PA1759, transcriptional regulator: weak evidence
- slyX (PA0960), hypothetical protein: weak evidence
- iscA (PA3812), iron-binding protein IscA: weak evidence
- PA2017, hypothetical protein: weak evidence
- lptD (PA0595), organic solvent tolerance protein OstA: weak evidence
- kynB (PA2081), kynurenine formamidase, KynB: weak evidence
- PA3428, hypothetical protein: weak evidence
- PA0908, hypothetical protein: weak evidence
- lptC (PA4459), hypothetical protein: weak evidence
- PA3972, acyl-CoA dehydrogenase: weak evidence
- PA3973, transcriptional regulator: weak evidence
- PA2877, transcriptional regulator: weak evidence
- nirQ (PA0520), regulatory protein NirQ: weak evidence
- PA2871, hypothetical protein: weak evidence
- nirS (PA0519), nitrite reductase: weak evidence
- PA0305, hypothetical protein: weak evidence
- pilZ (PA2960), type 4 fimbrial biogenesis protein PilZ: weak evidence
- PA3288, hypothetical protein: weak evidence
- aceE (PA5015), pyruvate dehydrogenase subunit E1: weak evidence
- PA2974, hydrolase: weak evidence
- PA4437, hypothetical protein: weak evidence
- PA4434, oxidoreductase: weak evidence
- PA3517, adenylosuccinate lyase: weak evidence
- PA1014, glycosyl transferase family protein: weak evidence
- PA1012, hypothetical protein: weak evidence
- PA1011, hypothetical protein: weak evidence
- PA0629, hypothetical protein: weak evidence
- PA0628, hypothetical protein: weak evidence
- PA2029, hypothetical protein: weak evidence
- PA1626, major facilitator superfamily transporter: weak evidence
- ada (PA2118), O6-methylguanine-DNA methyltransferase: weak evidence
- PA2028, transcriptional regulator: weak evidence
- pvcB (PA2255), paerucumarin biosynthesis protein PvcB: weak evidence
- PA4021, transcriptional regulator: weak evidence
- PA2929, hypothetical protein: weak evidence
- mexZ (PA2020), transcriptional regulator: weak evidence
- pvcA (PA2254), paerucumarin biosynthesis protein PvcA: weak evidence
- amn (PA3970), AMP nucleosidase: weak evidence
- oprB (PA3186), glucose/carbohydrate outer membrane porin OprB: weak evidence
- mexT (PA2492), transcriptional regulator MexT: weak evidence
- mexR (PA0424), multidrug resistance operon repressor MexR: weak evidence
- PA1503, hypothetical protein: weak evidence
- ptsH (PA4466), phosphoryl carrier protein: weak evidence
- PA0391, hypothetical protein: weak evidence
- PA1238, multidrug efflux pump outer membrane protein: weak evidence
- ptsN (PA4464), nitrogen regulatory IIA protein: weak evidence
- PA0528, transcriptional regulator: weak evidence
- PA1237, multidrug resistance efflux pump: weak evidence
- PA1236, major facilitator superfamily transporter: weak evidence
- PA5312, aldehyde dehydrogenase: weak evidence
- PA5313, omega amino acid--pyruvate transaminase: weak evidence
- PA5314, hypothetical protein: weak evidence
- PA4899, aldehyde dehydrogenase: weak evidence
- PA0217, transcriptional regulator: weak evidence
- PA3190, sugar ABC transporter substrate-binding protein: weak evidence
- PA2477, thiol:disulfide interchange protein: weak evidence
- rpsU (PA0579), 30S ribosomal protein S21: weak evidence
- PA2576, hypothetical protein: weak evidence
- PA2226, hypothetical protein: weak evidence
- PA0491, transcriptional regulator: weak evidence
- PA0492, hypothetical protein: weak evidence
- PA0708, transcriptional regulator: weak evidence
- PA0270, hypothetical protein: weak evidence
- PA0271, hypothetical protein: weak evidence
- PA3939, hypothetical protein: weak evidence
- lppL (PA5276), Lipopeptide LppL: weak evidence
- pelE (PA3060), protein PelE: weak evidence
- PA3868, hypothetical protein: weak evidence
- pelG (PA3058), protein PelG: weak evidence
- pelF (PA3059), protein PelF: weak evidence
- psd (PA4957), phosphatidylserine decarboxylase: weak evidence
- proB (PA4565), gamma-glutamyl kinase: weak evidence
- pelC (PA3062), protein PelC: weak evidence
- PA3869, hypothetical protein: weak evidence
- murI (PA4662), glutamate racemase: weak evidence
- PA3892, hypothetical protein: weak evidence
- gyrA (PA3168), DNA gyrase subunit A: weak evidence
- PA3717, FkbP-type peptidyl-prolyl cis-trans isomerase: weak evidence
- PA1240, enoyl-CoA hydratase: weak evidence
- icd (PA2623), isocitrate dehydrogenase: weak evidence
- PA0714, hypothetical protein: weak evidence
- PA4806, transcriptional regulator: weak evidence
- zapA (PA5227), hypothetical protein: weak evidence
- PA2953, electron transfer flavoprotein-ubiquinone oxidoreductase: weak evidence
- dsbB2 (PA0538), disulfide bond formation protein: weak evidence
- algQ (PA5255), anti-RNA polymerase sigma 70 factor: weak evidence
- PA2040, glutamine synthetase: weak evidence
- PA0182, 3-ketoacyl-ACP reductase: weak evidence
- PA4375, multidrug efflux protein: weak evidence
- PA4374, resistance-nodulation-cell division (RND) efflux membrane fusion protein: weak evidence
- qscR (PA1898), quorum-sensing control repressor: weak evidence
- pheC (PA3475), cyclohexadienyl dehydratase: weak evidence
- PA1412, hypothetical protein: weak evidence
- obg (PA4566), GTPase ObgE: weak evidence
- PA2763, hypothetical protein: weak evidence
- bkdA1 (PA2247), 2-oxoisovalerate dehydrogenase subunit alpha: weak evidence
- PA2765, hypothetical protein: weak evidence
- bkdA2 (PA2248), 2-oxoisovalerate dehydrogenase subunit beta: weak evidence
- PA0827, hypothetical protein: weak evidence
- PA0826, hypothetical protein: weak evidence
- idh (PA2624), isocitrate dehydrogenase: weak evidence
- PA0940, hypothetical protein: weak evidence
- PA0941, hypothetical protein: weak evidence
- ppc (PA3687), phosphoenolpyruvate carboxylase: weak evidence
- pcrD (PA1703), type III secretory apparatus protein PcrD: weak evidence
- pcrG (PA1705), regulator in type III secretion: weak evidence
- PA0275, transcriptional regulator: weak evidence
- ppk (PA5242), polyphosphate kinase: weak evidence
- liuE (PA2011), hydroxymethylglutaryl-CoA lyase: weak evidence
- pcrH (PA1707), regulatory protein PcrH: weak evidence
- PA1050, hypothetical protein: weak evidence
- pabB (PA1758), para-aminobenzoate synthase component I: weak evidence
- pcrR (PA1704), transcriptional regulator PcrR: weak evidence
- rtcR (PA4581), transcriptional regulator RtcR: weak evidence
- hexR (PA3184), HexR family transcriptional regulator: weak evidence
- PA4473, hypothetical protein: weak evidence
- PA3488, hypothetical protein: weak evidence
- pdxA1 (PA0593), 4-hydroxythreonine-4-phosphate dehydrogenase: weak evidence
- PA2723, hypothetical protein: weak evidence
- PA2894, hypothetical protein: weak evidence
- PA1701, hypothetical protein: weak evidence
- PA1700, hypothetical protein: weak evidence
- dbpA (PA0455), ATP-dependent RNA helicase DbpA: weak evidence
- rlmJ (PA5019), hypothetical protein: weak evidence
- infC (PA2743), translation initiation factor IF-3: weak evidence
- infA (PA2619), translation initiation factor IF-1: weak evidence
- rmlC (PA5164), dTDP-4-dehydrorhamnose 3,5-epimerase: weak evidence
- rmlB (PA5161), dTDP-D-glucose 4,6-dehydratase: weak evidence
- rmlA (PA5163), glucose-1-phosphate thymidylyltransferase: weak evidence
- arnF (PA3558), hypothetical protein: weak evidence
- arnE (PA3557), protein ArnE: weak evidence
- arnD (PA3555), protein ArnD: weak evidence
- ihfA (PA2738), integration host factor subunit alpha: weak evidence
- gyrB (PA0004), DNA gyrase subunit B: weak evidence
- PA5290, hypothetical protein: weak evidence
- PA5428, transcriptional regulator: weak evidence
- rhdA (PA4956), thiosulfate:cyanide sulfurtransferase: weak evidence
- PA0952, hypothetical protein: weak evidence
- PA5190, nitroreductase: weak evidence
- antA (PA2512), anthranilate dioxygenase large subunit: weak evidence
- surA (PA0594), peptidyl-prolyl cis-trans isomerase SurA: weak evidence
- PA2381, hypothetical protein: weak evidence
- rmlD (PA5162), dTDP-4-dehydrorhamnose reductase: weak evidence
- PA4838, hypothetical protein: weak evidence
- PA4115, hypothetical protein: weak evidence
- PA4114, spermidine acetyltransferase: weak evidence
- PA0535, transcriptional regulator: weak evidence
- PA0534, hypothetical protein: weak evidence
- PA4832, short-chain dehydrogenase: weak evidence
- PA4833, hypothetical protein: weak evidence
- PA0539, hypothetical protein: weak evidence
- PA4836, hypothetical protein: weak evidence
- PA4837, hypothetical protein: weak evidence
- PA4834, hypothetical protein: weak evidence
- PA4835, hypothetical protein: weak evidence
- fepC (PA4158), ferric enterobactin transporter FepC: weak evidence
- PA1200, hypothetical protein: weak evidence
- PA0439, dihydropyrimidine dehydrogenase: weak evidence
- pelD (PA3061), protein PelD: weak evidence
- desA (PA0286), delta-9 fatty acid desaturase DesA: weak evidence
- PA5220, hypothetical protein: weak evidence
- PA2501, hypothetical protein: weak evidence
- PA5222, hypothetical protein: weak evidence
- PA5225, hypothetical protein: weak evidence
- PA5226, hypothetical protein: weak evidence
- PA5228, 5-formyltetrahydrofolate cyclo-ligase: weak evidence
- moaA2 (PA1505), molybdenum cofactor biosynthesis protein A: weak evidence
- grx (PA5129), glutaredoxin: weak evidence
- PA2315, hypothetical protein: weak evidence
- PA2314, major facilitator superfamily transporter: weak evidence
- sotB (PA4113), sugar efflux transporter: weak evidence
- pelB (PA3063), protein PelB: weak evidence
- lysA (PA5277), diaminopimelate decarboxylase: weak evidence
- PA4948, hypothetical protein: weak evidence
- PA4949, hypothetical protein: weak evidence
- PA0544, hypothetical protein: weak evidence
- xcpT (PA3101), general secretion pathway protein G: weak evidence
- PA0540, hypothetical protein: weak evidence
- PA0635, hypothetical protein: weak evidence
- pyrF (PA2876), orotidine 5'-phosphate decarboxylase: weak evidence
- pyrE (PA5331), orotate phosphoribosyltransferase: weak evidence
- PA0221, aminotransferase: weak evidence
- PA0220, amino acid APC family transporter: weak evidence
- pdxH (PA1049), pyridoxamine 5'-phosphate oxidase: weak evidence
- PA3747, hypothetical protein: weak evidence
- PA1518, 5-hydroxyisourate hydrolase: weak evidence
- PA1519, transporter: weak evidence
- PA3662, hypothetical protein: weak evidence
- xcpP (PA3104), secretion protein XcpP: weak evidence
- PA3748, hypothetical protein: weak evidence
- PA0631, hypothetical protein: weak evidence
- PA3132, hydrolase: weak evidence
- PA3133, transcriptional regulator: weak evidence
- PA3037, hypothetical protein: weak evidence
- PA3036, hypothetical protein: weak evidence
- PA3035, glutathione S-transferase: weak evidence
- bcp (PA1008), bacterioferritin comigratory protein: weak evidence

Targets with no stated sign (1):
- sigX (PA1776), RNA polymerase sigma factor SigX: weak evidence

Regulator gene: PA0576, RNA polymerase sigma factor RpoD
